Pathway figure: Schematic illustration showing dual involvement of F
Paper: Emerging risk factors and the role of gut microbiota in immunomodulation and therapeutic implications in colorectal cancer. Sonakshi Modeel, et al. Cancer Pathog Ther. 2026 Jan;4(1). PMC12662106, F4
Text mining of the figure suggests these Homo sapiens genes: TLR4, MYD88, CDH1, CTNNB1

Caption: Schematic illustration showing dual involvement of F. nucleatum in CRC progression by directly promoting oncogenic signaling via the Wnt/β-catenin pathway and indirectly fostering a pro-inflammatory environment through NF-κB activation. COX: Cyclooxygenase; CRC: Colorectal cancer; FadA: Adhesin A; IKK: IκB kinase; IL: Interleukin; iNOS: Inducible nitric oxide synthase; IRAK: IL-1R-associated kinase; LPS: Lipopolysaccharide; NF-κB: Nuclear factor kappa B; TLR: Toll-like receptors; TNF-α: Tumor necrosis factor alpha; TRAF6:TNF receptor receptor-associated factor 6; Wnt: Wingless-related integration site
